One subsystem of OptFlux repository model iTO977, a genome-scale metabolic model of Saccharomyces cerevisiae S288C: 6 reactions and 13 genes.

1. Ribose-phosphate pyrophosphokinase 1, EC 2.7.6.1
   D-ribose 5-phosphate_C5H11O8P + ATP_C10H16N5O13P3 <-> AMP_C10H14N5O7P + 5-phospho-alpha-D-ribose 1-diphosphate_C5H13O14P3  (cytoplasm)
   Genes: (((PRS4 [YBL068W] or PRS2 [YER099C]) or PRS3 [YHL011C]) or PRS1 [YKL181W]) or PRS5 [YOL061W]

2. HNRNP arginine N-methyltransferase, EC 2.1.1.-
   L-histidine_C6H9N3O2 + S-adenosyl-L-methionine_C15H22N6O5S -> N(pi)-methyl-L-histidine_C7H11N3O2 + S-adenosyl-L-homocysteine_C14H20N6O5S  (cytoplasm)
   Genes: (((HMT1 [YBR034C] and SPB1 [YCL054W]) and COQ5 [YML110C]) and MRM1 [YOR201C]) and DIM1 [YPL266W]

3. Allantoinase, EC 3.5.2.5
   allantoin_C4H6N4O3 <-> allantoate_C4H8N4O4  (cytoplasm)
   Genes: DAL1 [YIR027C]

4. Allantoicase, EC 3.5.3.4
   allantoate_C4H8N4O4 <-> (-)-ureidoglycolate_C3H6N2O4 + urea_CH4N2O  (cytoplasm)
   Genes: DAL2 [YIR029W]

5. Ureidoglycolate hydrolase, EC 3.5.3.19
   (-)-ureidoglycolate_C3H6N2O4 <-> glyoxylate_C2H2O3 + CO2_CO2 + 2 NH3_H3N  (cytoplasm)
   Genes: DAL3 [YIR032C]

6. Dimethyladenosine transferase, EC 2.1.1.-
   2-nonaprenyl-6-hydroxyphenol + S-adenosyl-L-methionine_C15H22N6O5S -> 2-nonaprenyl-6-methoxyphenol_C52H80O2 + S-adenosyl-L-homocysteine_C14H20N6O5S  (cytoplasm)
   Genes: DIM1 [YPL266W]

Genes: PRS4, PRS2, PRS3, PRS1, PRS5, HMT1, SPB1, COQ5, MRM1, DIM1, DAL3, DAL2, DAL1

Subsystem: Histidine biosynthesis